FLG: pathway-derived functional interactions
Reactome functional interaction network. Organism: Homo sapiens.

FLG is acted on by [catalysis] CAPN1, CAPNS1, CASP14, CELA2A, FURIN, KLK5, PCSK6, PRSS8, ST14.
FLG is functionally linked, without direction, to [same complex, shared input] DSC1, DSC2, DSC3, DSG1, DSG2, DSG3, DSG4, DSP, JUP, PKP1, PKP2, PKP3, PKP4.